RUSC1: innate immunity interactions
Curated in InnateDB. Organism: Homo sapiens.

APP interacts with RUSC1 (physical association). protein array, PMID 21832049
IKBKG interacts with RUSC1 (physical association). anti tag coimmunoprecipitation, epithelial cell, embryonic kidney cell line, PMID 19365808
RUSC1 interacts with TRAF6 (physical association). anti tag coimmunoprecipitation, epithelial cell, embryonic kidney cell line, PMID 19365808; affinity chromatography technology, PMID 19365808